lactate dehydrogenase (NAD+,ferredoxin)
EC 1.1.1.436
Class: Oxidoreductases > Acting on the CH-OH group of donors > With NAD+ or NADP+ as acceptor
Systematic name: lactate:NAD+,ferredoxin oxidoreductase
Also called: electron bifurcating LDH/Etf complex

Reaction:
  lactate + 2 NAD+ + 2 reduced ferredoxin [iron-sulfur] cluster = pyruvate + 2 NADH + 2 oxidized ferredoxin [iron-sulfur] cluster

Reactions in KEGG:
  Lactate + 2 NAD+ + 2 Reduced ferredoxin <=> Pyruvate + 2 NADH + 2 Oxidized ferredoxin (R11676)
  (R)-Lactate + 2 NAD+ + 2 Reduced ferredoxin <=> Pyruvate + 2 NADH + 2 Oxidized ferredoxin (R13049)
  (S)-Lactate + 2 NAD+ + 2 Reduced ferredoxin <=> Pyruvate + 2 NADH + 2 Oxidized ferredoxin (R13050)

Substrates:
  lactate; NAD+; reduced ferredoxin [iron-sulfur] cluster

Products:
  pyruvate; NADH; oxidized ferredoxin [iron-sulfur] cluster

Pathways:
  Pyruvate metabolism (map00620)
  Metabolic pathways (map01100)

Comment:
  The enzyme, isolated from the bacterium Acetobacterium woodii, uses flavin-based electron confurcation to drive endergonic lactate oxidation with NAD+ as oxidant at the expense of simultaneous exergonic electron flow from reduced ferredoxin to NAD+.

Orthologs:
  lactate dehydrogenase (NAD+,ferredoxin) subunit LctD (lctD, K26113)

History:
  EC 1.1.1.436 created 2015 as EC 1.3.1.110, transferred 2022 to EC 1.1.1.436

References:
  Weghoff MC et al. A novel mode of lactate metabolism in strictly anaerobic bacteria. Environ Microbiol 17:670-7 (2015) PMID:24762045
